erythro-tetrahydrobiopterin biosynthesis I in an organism that the file does not name
Subsystem of OptFlux repository model iCyj826, a genome-scale metabolic model of an organism that the file does not name. It holds 1 reaction and 1 gene.
The model file names no subsystems; reactions are grouped by the subsystem or pathway that their identifiers have in BiGG, VMH, KEGG or MetaCyc, so a group may be only a fragment of its pathway.

1. rxn11742, EC 1.1.1.153
   2 H+ + 2 NADPH + 6-Pyruvoyltetrahydropterin => 2 NADP + Tetrahydrobiopterin  (cytosol)
   Genes: Cyan7822_5590